Candidate Homo sapiens genes, from OCR of the figure and alias matching: NF2, LATS2, LATS1, MST1, BAP1, SAV1, TEAD1, TEAD4, TEAD2, TEAD3

Caption: Molecular Characterization of Pericardial Mesothelioma with Constrictive and Recurrent PericarditisRecurrent pericarditis may present with nonspecific clinical symptoms and imaging findings such as pericardial thickening and constrictive physiology, often mimicking inflammatory or infectious etiologies. In cases unresponsive to conventional therapies, neoplastic causes, including pericardial mesothelioma, should be considered. When histopathology reveals atypical mesothelial proliferation and traditional biomarkers such as BAP1 and CDKN2A are intact, molecular profiling, including assessment for TAZ amplification, can support diagnostic accuracy, inform prognosis, and guide targeted therapeutic strategies. Hippo pathway mechanism adapted with permission from Cunningham et al.8
Paper: Molecular Characterization of Pericardial Mesothelioma With Constrictive and Recurrent Pericarditis. Ryan Tudino, et al. JACC Case Rep. 2025 Nov 26;30(38). PMC12714527, F0
Pathway figure: Molecular Characterization of Pericardial Mesothelioma With Constrictive and Recurrent Pericarditis
